Oxygen-dependent regulatory pathway of HIF-1A
Unraveling the role of HIF-1α in sepsis: from pathophysiology to potential therapeutics—a narrative review. Hang Ruan, et al. Crit Care. 2024;28(NA). PMC10976824, F1

Oxygen-dependent regulatory pathway of HIF-1α. (1) The oxygen-dependent regulatory pathway of HIF-1α encompasses two mechanisms: Under normal oxygen levels, the stability of HIF-1α is controlled by intracellular prolyl hydroxylase (PHD), which modifies specific proline residues on HIF-1α through hydroxylation when oxygen levels are sufficient. The VHL protein (Von Hippel–Lindau protein) is also involved in oxygen-dependent regulation, leading to the ubiquitination and subsequent degradation of HIF-1α. However, under hypoxic conditions or reduced oxygen levels, decreased PHD activity diminishes the degradation of HIF-1α, resulting in increased protein stability and the capacity to enter the nucleus and activate HIF-1α-dependent gene transcription. (2) Factor-inhibiting HIF (FIH) protein is another crucial oxygen-dependent regulatory protein. Under normoxic conditions, FIH restricts the transcriptional activity of HIF-1α by hydroxylating aspartic acid residues on HIF-1α, thereby impeding its binding to the transcriptional cofactor p300/CBP. Conversely, under hypoxic conditions, decreased activity of FIH allows HIF-1α to enhance its transcriptional activity by binding to p300/CBP. EIF4E, HIF-1α, HIF-1β, and the coactivators p300/CBP form a complex to activate downstream target genes as part of the hypoxia response. Under low oxygen conditions, HIF-1α stability is enhanced, enabling it to translocate to the cell nucleus, where it dimerizes with HIF-1β to form the HIF-1 complex. This complex binds to hypoxia response elements in the promoter regions of target genes. Concurrently, p300/CBP coactivators interact with the HIF-1 complex, enhancing its transcriptional activity. EIF4E, a key post-transcriptional regulatory factor, interacts with the HIF-1/p300/CBP complex, modulating the translation of specific mRNAs, and resulting in enhanced protein synthesis. This collective action serves to activate downstream target genes involved in the cellular response to low oxygen levels and related biological processes

Automatic matches of the figure's words to Homo sapiens gene names (unchecked): HIF1A, EPAS1, HIF3A, PDC, CREBBP, EIF4E, OPN1LW, PAG1, PCBP4, EP300, ARNT, ARNT2, BMAL1, EIF4E2, EIF4E3, VHL, GJA1
